# FBXO44 (F-box protein 44)

Organism: Homo sapiens
Source: UbiBrowser, known E3 ligase substrates

E3 family: F-box

Substrates (2):
- UNC13A (unc-13 homolog A): PMID 24658274
- BRCA1 (BRCA1 DNA repair associated): PMID 23086937
